Possible Homo sapiens genes, matched automatically to the figure's text: KRAS, EGFR, SMURF2, GSK3B, CTNNB1

Caption: Smurf2 as an oncogene. Smurf2 monoubiquitinates UBCH5α and forms an active complex for the degradation of the KRAS negative regulator, βTrCP. This stabilizes KRAS and could potentiate its pro-oncogenic functions. Smurf2 also ubiquitinates EGFR and protects it from degradation. In addition, Smurf2 through the degradation of GSK3β and Axin could upregulate the Wnt/β-catenin signaling. Through this mechanism, Smurf2 might also increase the pro-oncogenic activities of this pathway. Dotted arrows specify potential mechanisms determined from existing evidence.
Paper: Smurfs in Protein Homeostasis, Signaling, and Cancer. Praveen Koganti, et al. Front Oncol. 2018;8:295. PMC6082930, F3
Pathway figure: Smurf2 as an oncogene
